# protein phosphatase 1D
KEGG ortholog K10147
Symbol: PPM1D, WIP1
EC: 3.1.3.16

## Pathways
  p53 signaling pathway (map04115)

## Diseases
  Breast cancer (H00031)
  Syndromic intellectual developmental disorder (H02463)

## Functional classification
  KEGG Orthology (KO) > Brite Hierarchies > Protein families: metabolism > Protein phosphatases and associated proteins
  Enzymes > 3. Hydrolases > 3.1  Acting on ester bonds > 3.1.3  Phosphoric-monoester hydrolases > 3.1.3.16  protein-serine/threonine phosphatase
  Protein phosphatases and associated proteins > Protein serine/threonine phosphatases > Mg2+- or Mn2+- dependent protein phosphatases (PPMs) > PPM1 phosphatases (PP2C)

## Genes in model organisms
  Homo sapiens (human): PPM1D
  Mus musculus (house mouse): Ppm1d
  Drosophila melanogaster (fruit fly): Pp2C1
  Caenorhabditis elegans (nematode): ppm-1.D
  Rattus norvegicus (rat): Ppm1d
  Danio rerio (zebrafish): ppm1da, ppm1db

## Cross-references
  GO: 0004722

## References
  Fiscella M et al. Wip1, a novel human protein phosphatase that is induced in response to ionizing radiation in a p53-dependent manner. Proc Natl Acad Sci U S A 94:6048-53 (1997) PMID:9177166
  An H et al. LZAP inhibits p38 MAPK (p38) phosphorylation and activity by facilitating p38 association with the wild-type p53 induced phosphatase 1 (WIP1). PLoS One 6:e16427 (2011) doi:10.1371/journal.pone.0016427
